Ligand: [3H]spiperone
Type: synthetic organic

Targets:
1. D2 receptor [Drd2] (antagonist, family selective; pKd 10.2; rat; PMID 2974511, 20122961, 10882389)
2. D3 receptor [Drd3] (antagonist; pKd 9.9; rat; PMID 20122961, 10882389)
3. D4 receptor [DRD4] (antagonist, family selective; pKd 9.5; human; PMID 1840645, 7777184)